Organism: Cereibacter sphaeroides (strain ATCC 17023 / DSM 158 / JCM 6121 / CCUG 31486 / LMG 2827 / NBRC 12203 / NCIMB 8253 / ATH 2.4.1.) (Rhodobacter sphaeroides)

Sub-pathway: phosphatidylethanolamine from CDP-diacylglycerol
Step 2 of 2: Phosphatidylserine decarboxylase proenzyme, gene psd (RHOS4_23270), UniProt Q3IZY9, EC 4.1.1.65
  a 1,2-diacyl-sn-glycero-3-phospho-L-serine + H(+) = a 1,2-diacyl-sn-glycero-3-phosphoethanolamine + CO2 [RHEA:20828]
  Cofactors: pyruvate
  Location: Cell membrane; Peripheral membrane protein
  Function: Catalyzes the formation of phosphatidylethanolamine (PtdEtn) from phosphatidylserine (PtdSer).
  Evidence for the pathway: by sequence model

Pathway: phosphatidylethanolamine biosynthesis (phospholipid metabolism) in Cereibacter sphaeroides (strain ATCC 17023 / DSM 158 / JCM 6121 / CCUG 31486 / LMG 2827 / NBRC 12203 / NCIMB 8253 / ATH 2.4.1.) (Rhodobacter sphaeroides).
